A KEGG ortholog group

[Pathways]
- ABC transporters (map02010)

[Functional classification]
- KEGG Orthology (KO) > Brite Hierarchies > Protein families: signaling and cellular processes > Transporters
- Transporters > ABC transporters, prokaryotic type > Metallic cation, iron-siderophore and vitamin B12 transporters > Biotin transporter

The ortholog described above: biotin transport system permease protein
KEGG ortholog K16783
Symbol: bioN

[Cross-references]
- COG: COG0619
- TC: 3.A.1.25.1

[References]
- Guillen-Navarro K et al. The Rhizobium etli bioMNY operon is involved in biotin transport. FEMS Microbiol Lett 250:209-19 (2005) doi:10.1016/j.femsle.2005.07.020
